Native N-glycosylation processing in Komagataella pastoris
Subsystem of Irani2015 - Genome-scale metabolic model of P.pastoris N-glycosylation (BioModels BIOMD0000001096), a genome-scale metabolic model of Komagataella pastoris. It holds 35 reactions and 5 genes.

reaction | equation | compartment | EC | gene rule | PMID
r2035: Alb-Redhill glycosylation | (Glc)3(GlcNAc)2(Man)9(PP-Dol)1 + Alb-Redhill → Dolichyl phosphate_C20H37O4P(C5H8)n + Alb-Redhill-(Glc)3(GlcNAc)2(Man)9 | ER | - | PAS_chr1-4_0685 | -
r2048: Alb-Redhill Glucosidase1 | H2O_H2O + Alb-Redhill-(Glc)3(GlcNAc)2(Man)9 → D-Glucose_C6H12O6 + Alb-Redhill-(Glc)2(GlcNAc)2(Man)9 | ER | - | PAS_chr1-1_0215 | -
r2055: Alb-Redhill Glucosidase2 | H2O_H2O + Alb-Redhill-(Glc)2(GlcNAc)2(Man)9 → D-Glucose_C6H12O6 + Alb-Redhill-(Glc)1(GlcNAc)2(Man)9 | ER | - | PAS_chr2-1_0778 | -
r2061: Alb-Redhill Glucosidase3 | H2O_H2O + Alb-Redhill-(Glc)1(GlcNAc)2(Man)9 → D-Glucose_C6H12O6 + Alb-Redhill-(GlcNAc)2(Man)9 | ER | - | PAS_chr2-1_0778 | -
r2067: Alb-Redhill mannosidase | H2O_H2O + Alb-Redhill-(GlcNAc)2(Man)9 → D-Mannose_C6H12O6 + Alb-Redhill-(GlcNAc)2(Man)8 | ER | - | PAS_chr2-1_0753 | -
r2036: INF glycosylation | (Glc)3(GlcNAc)2(Man)9(PP-Dol)1 + INF → Dolichyl phosphate_C20H37O4P(C5H8)n + INF-(Glc)3(GlcNAc)2(Man)9 | ER | - | PAS_chr1-4_0685 | -
r2049: INF Glucosidase1 | H2O_H2O + INF-(Glc)3(GlcNAc)2(Man)9 → D-Glucose_C6H12O6 + INF-(Glc)2(GlcNAc)2(Man)9 | ER | - | PAS_chr1-1_0215 | -
r2056: INF Glucosidase2 | H2O_H2O + INF-(Glc)2(GlcNAc)2(Man)9 → D-Glucose_C6H12O6 + INF-(Glc)1(GlcNAc)2(Man)9 | ER | - | PAS_chr2-1_0778 | -
r2062: INF Glucosidase3 | H2O_H2O + INF-(Glc)1(GlcNAc)2(Man)9 → D-Glucose_C6H12O6 + INF-(GlcNAc)2(Man)9 | ER | - | PAS_chr2-1_0778 | -
r2068: INF mannosidase | H2O_H2O + INF-(GlcNAc)2(Man)9 → D-Mannose_C6H12O6 + INF-(GlcNAc)2(Man)8 | ER | - | PAS_chr2-1_0753 | -
r2037: hIL4 glycosylation | (Glc)3(GlcNAc)2(Man)9(PP-Dol)1 + hIL4 → Dolichyl phosphate_C20H37O4P(C5H8)n + hIL4-(Glc)3(GlcNAc)2(Man)9 | ER | - | PAS_chr1-4_0685 | -
r2050: hIL4 Glucosidase1 | H2O_H2O + hIL4-(Glc)3(GlcNAc)2(Man)9 → D-Glucose_C6H12O6 + hIL4-(Glc)2(GlcNAc)2(Man)9 | ER | - | PAS_chr1-1_0215 | -
r2057: hIL4 Glucosidase2 | H2O_H2O + hIL4-(Glc)2(GlcNAc)2(Man)9 → D-Glucose_C6H12O6 + hIL4-(Glc)1(GlcNAc)2(Man)9 | ER | - | PAS_chr2-1_0778 | -
r2063: hIL4 Glucosidase3 | H2O_H2O + hIL4-(Glc)1(GlcNAc)2(Man)9 → D-Glucose_C6H12O6 + hIL4-(GlcNAc)2(Man)9 | ER | - | PAS_chr2-1_0778 | -
r2069: hIL4 mannosidase | H2O_H2O + hIL4-(GlcNAc)2(Man)9 → D-Mannose_C6H12O6 + hIL4-(GlcNAc)2(Man)8 | ER | - | PAS_chr2-1_0753 | -
r2038: chy glycosylation | 2 (Glc)3(GlcNAc)2(Man)9(PP-Dol)1 + chy → 2 Dolichyl phosphate_C20H37O4P(C5H8)n + chy-(Glc)3(GlcNAc)2(Man)9 | ER | - | PAS_chr1-4_0685 | -
r2051: chy Glucosidase1 | 2 H2O_H2O + chy-(Glc)3(GlcNAc)2(Man)9 → 2 D-Glucose_C6H12O6 + chy-(Glc)2(GlcNAc)2(Man)9 | ER | - | PAS_chr1-1_0215 | -
r2058: chy Glucosidase2 | 2 H2O_H2O + chy-(Glc)2(GlcNAc)2(Man)9 → 2 D-Glucose_C6H12O6 + chy-(Glc)1(GlcNAc)2(Man)9 | ER | - | PAS_chr2-1_0778 | -
r2064: chy Glucosidase3 | 2 H2O_H2O + chy-(Glc)1(GlcNAc)2(Man)9 → 2 D-Glucose_C6H12O6 + chy-(GlcNAc)2(Man)9 | ER | - | PAS_chr2-1_0778 | -
r2070: chy mannosidase | 2 H2O_H2O + chy-(GlcNAc)2(Man)9 → 2 D-Mannose_C6H12O6 + chy-(GlcNAc)2(Man)8 | ER | - | PAS_chr2-1_0753 | -
r2039: epo glycosylation | 3 (Glc)3(GlcNAc)2(Man)9(PP-Dol)1 + epo → 3 Dolichyl phosphate_C20H37O4P(C5H8)n + epo-(Glc)3(GlcNAc)2(Man)9 | ER | - | PAS_chr1-4_0685 | -
r2052: epo Glucosidase1 | 3 H2O_H2O + epo-(Glc)3(GlcNAc)2(Man)9 → 3 D-Glucose_C6H12O6 + epo-(Glc)2(GlcNAc)2(Man)9 | ER | - | PAS_chr1-1_0215 | -
r2059: epo Glucosidase2 | 3 H2O_H2O + epo-(Glc)2(GlcNAc)2(Man)9 → 3 D-Glucose_C6H12O6 + epo-(Glc)1(GlcNAc)2(Man)9 | ER | - | PAS_chr2-1_0778 | -
r2065: epo Glucosidase3 | 3 H2O_H2O + epo-(Glc)1(GlcNAc)2(Man)9 → 3 D-Glucose_C6H12O6 + epo-(GlcNAc)2(Man)9 | ER | - | PAS_chr2-1_0778 | -
r2071: epo mannosidase | 3 H2O_H2O + epo-(GlcNAc)2(Man)9 → 3 D-Mannose_C6H12O6 + epo-(GlcNAc)2(Man)8 | ER | - | PAS_chr2-1_0753 | -
r2040: PGHS glycosylation | 4 (Glc)3(GlcNAc)2(Man)9(PP-Dol)1 + PGHS → 4 Dolichyl phosphate_C20H37O4P(C5H8)n + PGHS-(Glc)3(GlcNAc)2(Man)9 | ER | - | PAS_chr1-4_0685 | -
r2060: PGHS Glucosidase2 | 4 H2O_H2O + PGHS-(Glc)2(GlcNAc)2(Man)9 → 4 D-Glucose_C6H12O6 + PGHS-(Glc)1(GlcNAc)2(Man)9 | ER | - | PAS_chr2-1_0778 | -
r2066: PGHS Glucosidase3 | 4 H2O_H2O + PGHS-(Glc)1(GlcNAc)2(Man)9 → 4 D-Glucose_C6H12O6 + PGHS-(GlcNAc)2(Man)9 | ER | - | PAS_chr2-1_0778 | -
r2072: PGHS mannosidase | 4 H2O_H2O + PGHS-(GlcNAc)2(Man)9 → 4 D-Mannose_C6H12O6 + PGHS-(GlcNAc)2(Man)8 | ER | - | PAS_chr2-1_0753 | -
r2079: Alb-Redhill Mannosyltransferase1 | GDP-D-mannose_C16H25N5O16P2 + Alb-Redhill-(GlcNAc)2(Man)8 → GDP_C10H15N5O11P2 + Alb-Redhill-(GlcNAc)2(Man)9 | golgi | - | PAS_chr1-3_0251 | -
r2080: INF Mannosyltransferase1 | GDP-D-mannose_C16H25N5O16P2 + INF-(GlcNAc)2(Man)8 → GDP_C10H15N5O11P2 + INF-(GlcNAc)2(Man)9 | golgi | - | PAS_chr1-3_0251 | -
r2081: hIL4 Mannosyltransferase1 | GDP-D-mannose_C16H25N5O16P2 + hIL4-(GlcNAc)2(Man)8 → GDP_C10H15N5O11P2 + hIL4-(GlcNAc)2(Man)9 | golgi | - | PAS_chr1-3_0251 | -
r2081_1: chy Mannosyltransferase1 | 2 GDP-D-mannose_C16H25N5O16P2 + chy-(GlcNAc)2(Man)8 → 2 GDP_C10H15N5O11P2 + chy-(GlcNAc)2(Man)9 | golgi | - | PAS_chr1-3_0251 | -
r2082: epo Mannosyltransferase1 | 3 GDP-D-mannose_C16H25N5O16P2 + epo-(GlcNAc)2(Man)8 → 3 GDP_C10H15N5O11P2 + epo-(GlcNAc)2(Man)9 | golgi | - | PAS_chr1-3_0251 | -
r2083: PGHS Mannosyltransferase1 | 4 GDP-D-mannose_C16H25N5O16P2 + PGHS-(GlcNAc)2(Man)8 → 4 GDP_C10H15N5O11P2 + PGHS-(GlcNAc)2(Man)9 | golgi | - | PAS_chr1-3_0251 | -